SEF1 regulon
Saccharomyces cerevisiae S288c, YEASTRACT+

Systematic name: YBL066C
Product: Sef1p
Targets: 1163 genes: 534 with DNA binding evidence, 724 with expression evidence, 95 with both
Sign: positive means that the factor raises the gene's expression

ChIP-seq (direct evidence; PMID 39565215). Strain W303. Condition: YPGlycerol medium (respiratory medium). Genes bound (294):
RAD16, APD1, ICS2, AMN1, PHO89, MAL33, YCL041C, CIT2, YCR006C, PMP1, BUD31, PRR2, PAR32, KNH1, SIT4, BSC1, GAL3, SNQ2, MRH1, IPT1, SED1, GIS1, YDR133C, GCD6, AHA1,
ADR1, YDR222W, HSP78, YAP6, TLD1, PMP3, MTH1, YDR278C, SUR2, GIC2, HXT6, ATO3, IZH1, PSP1, SNA2, YDR535C, HXT13, HHY1, GLY1, HYP2, MCM3, GTT3, GCN4, YER034W, PHM8,
SPO73, PIC2, HIS1, FCY2, ICL1, FTR1, GAT1, MDJ1, QCR6, CDC26, MIG2, MPT5, SUT1, TOS8, AFT1, MRH4, PYC1, SDS23, RPT6, RIM8, YGR035C, YGR050C, MUP1, ERG25, PIL1,
ASK10, TPO2, BTN2, RNR4, YPP1, YHB1, PEX21, MPC3, MGA1, WSC4, RIM4, STE20, OSH7, ERG11, YHR033W, HXT5, ROF1, IMA3, SOA1, SIM1, POG1, QDR1, RPI1, RHO3, PRM5,
VHR1, GPP1, IMA4, HXT8, CDC6, CIS3, URA2, YJL107C, RNR2, IME1, RPL43B, SFC1, YJR146W, BAT2, JEN1, MNN4, FAT3, FAS1, KTI12, HAP4, CWP2, CWP1, MDH1, ASK1, MMO1,
YKR040C, YKR041W, YKR075C, PTR2, PCK1, UBI4, TPO1, ISA1, HSP104, SSA2, KNS1, YEH1, IZH3, AAT2, ADE16, ERG3, GAL2, GIS3, AHP1, HOG1, PUT1, YLR171W, IDP2, NCW2, HAP1,
YLR278C, YLR296W, YLR297W, EXG1, MET17, ACO1, CDA2, MRPL15, NMA1, MID2, NUP2, FKS1, FBP1, CAR2, TSL1, UFO1, HMG1, MIX17, ERG5, SOK2, SPO20, HOF1, FET3, MOT3, LAF1,
ILV2, NCW1, ERG29, GAT2, NDE1, CLN1, HOR7, FKS3, PCL1, ZWF1, PDR16, CHS1, YNL179C, RPS3, MLS1, LEU4, AQR1, POR1, IDH1, NCE103, BCL1, HHF2, RLP7, CIT1, TIM23,
RCF2, MDH2, MDY2, ZEO1, YOL107W, TIR2, CIN5, RSB1, YNG1, LPX1, RKI1, ORT1, BAG7, IDH2, SFL1, ARP8, PDR5, GAC1, ENV9, PAC1, TPO4, YOR314W-A, FAA1, YOR338W, YOR342C,
TYE7, PYK2, PUT4, CIN1, GDH1, DIP5, FUM1, BBP1, USV1, AFT2, GUP2, CUP9, ISU1, ODC1, PEX25, ALD6, PDR12, SUR1, LGE1, SKS1, RMI1, CIT3, PDH1, ICL2, HAA1,
SUT2, CMR3, CSR2, GLN1, ROX1, NOT5, TEF1, NCE102, SUE1, TDA6, AQY1, CLN3, EFB1, YAT1, SWH1, ECM13, FUI1, PET9, YBL029C-A, GAL1, REG2, YBR053C, TIP1, BAP2, TAT1,
TEC1, PRY1, LYS20, YER053C-A, YGL007C-A, YIR018C-A, MCO6, GIP2, YOR032W-A, SPO24, NAG1, MIN7, YER145C-A, YEL020C-B, YEL008C-A, YFR034W-A, YGR068W-A, YLR299C-A, YNR003W-A

ChIP-seq (direct evidence; PMID 39565215). Strain W303. Condition: YPD medium. Genes bound (450):
LYS2, CKS1, ICS2, AMN1, ERV15, YCL076W, YCL041C, GLK1, GID7, KCC4, LEU2, CIT2, YCR006C, PGK1, YCR013C, RBP95, PMP1, RHB1, BUD31, HCM1, HMRA2, PAR32, PCL2, PSA1, SIT4,
BSC1, YDL009C, RPT2, SNQ2, ATG31, MRH1, CPP3, NRG1, TGL2, IPT1, SED1, GRX3, TMS1, YDR133C, SEC7, GCD6, AHA1, ADR1, AMD2, HSP78, YAP6, EXG2, YDR262W, PMP3, PMT7,
GIC2, FCF1, HXT3, YPS7, SEM1, MUS81, UBA2, HKR1, YDR445C, IZH1, GMC1, SMT3, API2, SNA2, HHY1, GLY1, IES6, HYP2, MTC7, MCM3, VMA3, GTT3, UBC8, YEL010W, GCN4,
YEL008W, IRC22, MNN1, PRE1, YER034W, PHM8, ISD11, PIC2, HIS1, FCY2, ICL1, PMD1, YER135C, YER137C, BUR6, GAT1, YFL019C, YFH7, GCN20, PTR3, QCR6, CDC26, OST5, ARO8, YIP4,
SUA5, ARO5, SRM1, SDS23, ERV14, TYW3, RPT6, YGL039W, BRP1, MSP1, IMO32, YGR035C, ACB1, YGR050C, MUP1, ERG25, ASK10, VOA1, CLB1, COG2, YGR122C-A, ASN2, TPO2, BTN2, SKN1,
THI4, CCM1, TIF4631, ERG1, TIM13, BUB1, CRH1, TDH3, YPP1, ZPR1, CRM1, YHB1, PEX21, MPC3, MGA1, SBP1, RPL8A, WSC4, OSH7, TIM10, ERG11, ERG7, ARO9, DCD1, CTR2,
ROF1, SVP26, PFS1, YHR217C, IMA3, SIM1, POG1, QDR1, RPI1, RHO3, SGA1, PRK1, VHR1, EGH1, ACO2, CIS3, MDV1, YJL028W, RNR2, RPC17, YJL007C, CTK2, AVT1, POL32, RAD7,
HIT1, YJR056C, IME1, RPL43B, YJR146W, URA1, CBT1, MNN4, PEX1, FAS1, MCD4, YKL153W, GPM1, OAC1, SBA1, KTI12, HAP4, CWP2, CWP1, MDH1, ASK1, MMO1, KAE1, YKR040C, YKR041W,
AIM29, PTR2, YLL065W, RNP1, UBI4, TPO1, ISA1, HSP104, SSA2, KNS1, YEH1, TEN1, IZH3, SED5, AAT2, ADE16, RPL15A, MLH2, TRX1, PDC1, ERG3, FMP25, GAL2, GIS3, AHP1,
YLR111W, HOG1, PUT1, DPH6, YLR162W, RPS31, YLR169W, YLR171W, IDP2, ADY4, CDD1, HAP1, YLR257W, YCS4, YLR278C, CTS1, YLR296W, YLR297W, HRI1, MET17, ACO1, MRPL15, RPL38, NMA1, NUP2,
YLR339C, FKS1, RPL26A, TAL1, FBP1, INA1, URA4, CAR2, YRF1-5, UFO1, HMG1, YAP1, GIS4, MIX17, CLU1, YMR013W-A, BUD22, ERG5, SOK2, SPO20, HOF1, MSN2, ARG80, ERB1, FAR3,
MOT3, LAF1, YKU80, ASI1, NCW1, ERG29, GAT2, RPS16A, FDO1, NDE1, AIM36, INP2, CLN1, RKR1, HOR7, YME2, FKS3, YNL337W, PCL1, CAF40, YNL285W, MRPL10, ZWF1, PDR16, YNL179C,
RPS3, MFA2, KRE33, MLS1, PHO23, SUN4, AQR1, BOP3, IDH1, NCE103, BCL1, HHT2, HHF2, SSN8, LST8, RLP7, CIT1, RCF2, MDH2, ZEO1, INO4, YOL107W, NDJ1, DUF1, LAG2,
TSR4, CIN5, YOR029W, RSB1, YNG1, CYT1, LPX1, YVC1, RGS2, ORT1, EFT1, BAG7, IRC14, IDH2, SIA1, SFL1, ARP8, PDR5, GAC1, PEX27, DFR1, ENV9, PAC1, TPO4, YOR302W,
YOR314W-A, FAA1, MYO2, YOR342C, TYE7, REV1, PYK2, CIN1, RPS12, DIP5, FUM1, THI21, BBP1, ATG41, AFT2, GUP2, CBC2, CUP9, YPL142C, ISU1, RPL5, SPO19, PEX25, ALD6, PDR12,
SUR1, RMI1, CIT3, PDH1, ICL2, HAA1, SUT2, RPA135, CMR3, YOP1, GLN1, ROX1, NOT5, TEF1, GLD1, YPR127W, YPR142C, NCE102, SUE1, TDA6, KRE6, CLN3, EFB1, UIP3, SWH1,
ATP1, ECM13, FUI1, HEK2, PET9, YBL029C-A, UTP20, YBR013C, YBR032W, TCM62, MRX18, TIP1, TAT1, SPT7, TEC1, UBX6, SDH9, NUP192, SNX4, LYS20, YER053C-A, YGL007C-A, YIR018C-A, MCO6, YLR157C-C,
YKL096C-B, YKL068W-A, YML054C-A, CMC4, YOL019W-A, SPO24, MNC1, YGR174W-A, YLR159C-A, YPR159C-A, YDL022C-A, YCL022C, YEL020C-B, YEL008C-A, YER133W-A, YFR034W-A, YGR068W-A, YHL050W-A, YHR219C-A, YLL067W-A, YLL066W-A, YLL044W, YLR299C-A, YOR396C-A, YPL135C-A

Microarray hybridization - wt vs TF mutant (indirect evidence; PMID 39565215). Strain W303. Condition: YPD medium. Genes positively regulated (13):
CHA1, HXT7, RNR1, CGR1, TPO2, AIR1, HAP4, RIX7, UPS2, UTP15, TYE7, ATG41, TRM44

Microarray hybridization - wt vs TF mutant (indirect evidence; PMID 39565215). Strain W303. Condition: YPD medium. Genes negatively regulated (5):
ADY2, SPG1, POT1, RGI2, IDH1

Microarray hybridization - wt vs TF mutant (indirect evidence; PMID 39565215). Strain W303. Condition: YPGlycerol medium (respiratory medium). Genes positively regulated (8):
ENA2, ENA1, DLD3, MET6, PGU1, UPS2, CYB5, ANT1

Microarray hybridization - wt vs TF overexpression (indirect evidence; PMID 39565215). Strain W303. Condition: YPGlycerol medium (respiratory medium). Genes positively regulated (27):
YEL067C, CAN1, HXT10, PEX21, ARN2, HAP4, ISA1, AAT2, TIS11, UPS2, YLR297W, MIX17, ERG29, NDE1, MLS1, IDH1, ENB1, LPX1, IDH2, KEL3, FUM1, AFT2, ISU1, CIT3, PDH1,
ICL2, ECM13

Microarray hybridization - wt vs TF mutant (indirect evidence; PMID 39565215). Strain W303. Condition: YPGlycerol medium (respiratory medium). Genes negatively regulated (7):
RCK1, ARI1, IMA5, HXT2, PEX9, ICL2, ECM8

Microarray analysis - WT vs TF Deletion (indirect evidence; Reimand 2010, PMID 20385592). Strain BY4741; S288C; R1158. Condition: Standard YPD conditions Dataset ewxtracted from The Longhorn Array Database (LAD). Transcription factor gene deletion. Genes positively regulated (153):
GRS1, SUP45, ENP1, HIS7, EFM2, APM3, VAC17, MSH3, CDC50, GID12, COP1, CCT4, BSC1, EKI1, SSY1, MSS116, CFT1, SUM1, UTP4, PKH3, SIT1, RAD23, GCD11, OXA1, YGL088W,
MRH4, YPP1, ZPR1, APL6, ARG4, YCK1, CKA1, YJL195C, URA2, KCH1, LOS1, TRM2, OAF3, NUP133, DPS1, NOC3, FRS1, GAA1, KIN2, AVL9, SEC10, FRE1, UTP13, MCM5, ACO1,
MMS22, MDM30, REH1, CNA1, PDP3, ERO1, YMD8, AMD1, SPT5, VRL1, CDC5, HXT2, ARP9, MSN2, ERB1, FET3, AEP1, NAM7, YMR085W, UTP15, FOL3, RRB1, ERG29, NDE1, TIF34,
HSC82, GYL1, EFR3, ERG8, BCH1, FAA4, YME2, NIP1, FET4, SEC21, FOL1, CRS1, IPI3, KRE33, DCP2, TOP2, AQR1, YDJ1, GCD10, MSG5, COG5, IDH1, ACC1, DBP6, SPT20,
HRP1, WSC3, NDJ1, SDD3, HST1, YOL036W, MDM38, DIS3, RRP6, WHI2, BFR1, SEC63, TRE2, GCD1, YTM1, ISW2, MIP1, TEA1, PRT1, ATF1, YPL264C, SRP68, HSP82, CET1, CBP3,
SRP72, RKM1, HRR25, NAB3, RTT10, TRE1, ISU1, NAN1, NOG1, BRO1, GCR1, MUK1, TIM50, SVL3, TRM44, SWI1, AGC1, YME1, NTO1, TAH18, HOB2, AST1, NCL1, MCM2, ORC2,
MTR4, KAR2, LYS21

Microarray analysis - WT vs TF Deletion (indirect evidence; Reimand 2010, PMID 20385592). Strain BY4741; S288C; R1158. Condition: Standard YPD conditions Dataset ewxtracted from The Longhorn Array Database (LAD). Transcription factor gene deletion. Genes negatively regulated (99):
YBR137W, UMP1, RIM1, RPS14A, RPP1B, RPP1A, YET3, RPS29B, RPS11A, APC4, PHM6, YDR417C, RPL12B, YDR442W, RPL12A, SNU13, NTF2, ERG28, HMF1, VTC1, RPL30, ACB1, MCO32, RPL14B, SPL2,
YHR139C-A, COA1, RPL40A, RPL16A, AIM19, EMC5, YIL025C, FLO11, HYR1, SNA3, PHS1, VPS55, TMH11, YMR1, CWP2, YET1, TOA2, VPS24, MET14, EMC6, TRX1, EMA19, LCL2, CCW12, YLR140W,
ASP3-1, ASP3-2, ASP3-3, ASP3-4, TFS1, RPS28B, ATG33, RPS22B, GMC2, CUE4, SML1, TSA1, RCH1, IMP2, TVP18, YMR082C, RPS10B, RPL20A, CUE1, LIP1, YNL208W, YNL134C, TOM7, YIP3, YNL043C,
RIB4, VPS68, RPS15, MIM1, TLG2, RPB11, RDL1, PBI1, ATG41, VMA11, POC4, YPL142C, MGR2, GRX5, LEE1, YOP1, ERV2, YPR044C, MAK3, YPR053C, YPR063C, YPR126C, BOL3, GCV3

Microarray hybridization - wt vs TF overexpression (indirect evidence; PMID 39565215). Strain W303. Condition: YPD medium. Genes positively regulated (306):
FES1, YMC2, CNS1, AAG1, ENP1, HIS7, REI1, SPB1, SRO9, KCC4, CIT2, PWP2, RSA4, MSH3, HO, YDL211C, CWC2, NHP2, TRM8, NRP1, RPC53, NOP14, SYO1, TSR1, DBP10,
MCD1, DAS2, FAL1, NRG1, HEM13, MAK21, RRP8, ARX1, INO2, YDR124W, MKC7, CTH1, ATC1, UPC2, TLD1, PHM6, BFR2, GIC2, ASP1, UTP4, UTP5, HPT1, UTP6, YHP1, IZH1,
PUF6, GIN4, YDR514C, RBA50, HLR1, DLD3, SIT1, UTR2, HOM3, HIS1, FCY2, VHR2, RNR1, UTP7, LCP5, FTR1, BUD27, CDC14, MET10, ANK1, MIG2, STR3, PRP43, LSG1, DUO1,
RIM8, YGL039W, CGR1, KAP122, YGR035C, MUP1, CLB1, PPT1, UTP8, TPO2, CBF2, BTN2, MTR3, NSR1, RTS3, RBG2, ATF2, HGH1, SER2, ZPR1, PEX21, MES1, EFM1, INM1, CIC1,
GIC1, SSF1, IPI1, ARO9, DCD1, RTT107, DBP8, UTP9, PHO12, MCM10, FKH1, DPH1, UTP25, AIR1, SYG1, YIL001W, SQT1, NUC1, FAR1, RPA34, ALB1, YJL118W, ASF1, SAP185, RPC17,
NOP9, CPR7, URB2, POL32, TAH11, YJR056C, RPA12, HAM1, MET5, LOS1, EBP2, TPK3, RPS27A, RPC25, OAC1, RAD27, KTI12, HAP4, UTP11, RRP14, DHR2, MAE1, MRT4, MET14, DBP7,
GCN3, GRC3, RIX7, TPO1, ISA1, SOF1, RLP24, AAT2, BMT6, FYV7, CDC45, DIP2, TIS11, UPS2, IDP2, YLR179C, EMG1, CLB4, UTP13, YLR287C, ACO1, SGD1, ELO3, AFG2, UTP21,
INA1, TSR2, DAT1, AIM33, DUS1, OGG1, YML018C, CDC5, MIX17, PLB2, BUD22, ERB1, FET3, CTF18, UTP15, LAF1, ERG29, FDO1, NDE1, MMT1, GCV2, CLN1, RNT1, YHM2, FAA4,
TMA23, ADE4, PSE1, NIP1, EMW1, TOS6, TRF5, POP3, RPA49, PDR16, SSU72, DUG3, IPI3, BNI5, IBD2, NMA111, NCS2, MLS1, RPC19, DBP2, POL1, APJ1, IMP4, YDJ1, IDH1,
NCE103, EFM6, NRM1, NOG2, ESF2, TRM11, HRP1, IZH4, REX4, MDM20, NOP12, TOS7, YOL014W, RCL1, CSI2, UTP23, TSR3, LEU9, IDH2, THI80, PNO1, SLK19, PUS7, FSF1, YTM1,
MOD5, RRP36, RRS1, MCH5, NOP58, SFG1, TEA1, TYE7, VTS1, NUD1, YOR385W, ACM1, FUM1, CLN2, ATG41, NEW1, PUS1, AFT2, RPL7B, RTT10, PRM4, NOP53, ISU1, RPS9A, PDR12,
NOP4, TRM44, CIP1, RRP12, PDH1, ICL2, RLF2, TAH18, ROX1, RRP9, KAR3, TDA6, CUR1, DPB2, MAK16, FUN30, SEN34, YBL081W, ECM13, FUI1, POL12, SHE1, NCL1, HMT1, NRG2,
TIP1, AAC3, POL30, SIP4, ARG3, UTP18

Microarray hybridization - wt vs TF overexpression (indirect evidence; PMID 39565215). Strain W303. Condition: YPGlycerol medium (respiratory medium). Genes negatively regulated (183):
TKL2, AMN1, YPC1, COS111, PCS60, YBR225W, BIT2, HAB1, MAL31, MAL32, GLK1, RRT12, SSK22, KIN82, YCR099C, EMA35, HO, HBT1, FMP45, YDL218W, GDH2, PRR2, YDL199C, SNF3, UGX2,
TMA17, NDE2, MRK1, BDF2, YDR010C, MLG1, FMP16, TPS2, CTA1, SWR1, HXT7, PDR15, TSA2, EMI2, STL1, DSF1, CYC7, GLC3, YER121W, AQY3, DAK2, ZNF1, AGX1, HSP12, GSY1,
IGD1, YGL193C, RCK1, RRT6, GPG1, SCW11, NQM1, ROM1, CTT1, YGR201C, AMA1, SPG1, SOL4, GND2, MAL11, MAL12, GUT1, LAM4, HXT4, PEX18, SUC2, POT1, GUT2, OM45, SGA1,
AIM19, VID28, YIR020C, IMA5, FMP33, HUL4, YJR096W, DAN4, PGU1, FRE2, PIR3, NNR2, MCR1, MBR1, GPX1, FMP46, GLG1, FLO10, NFG1, XYL2, GID11, APS1, YLR177W, TFS1, HMX1,
GSY2, ATG39, FBP1, MSC1, NDI1, TSL1, CYB2, CAT2, VRL1, HXT2, EIS1, ISF1, YMR090W, YMR103C, PGM2, SPG4, SHH3, ALD3, PAI3, SIP18, YMR196W, YMR206W, GAD1, URA10, CAT8,
SNO4, GOR1, ATG2, NNR1, YNL195C, YNL194C, MPF1, HEF3, SOL1, HXT17, MAN2, YOL153C, DUF1, PHM7, SPE2, PSK2, ROD1, GCY1, PNS1, DCS2, YOR186W, HER1, PUT4, ALD4, HSP33,
THI21, YPL247C, USV1, GRE1, UIP4, OYE3, REV3, ODC1, IRC15, ATH1, CSR2, YPR053C, SYT1, THI22, SUE1, GPH1, GDB1, AQY1, OPT2, BDH2, BDH1, CDC27, SEF1, PRX1, MOH1,
RRT1, ACH1, GAL1, EDS1, REG2, TEC1, IKS1, GIP2
